Protein glycosylation in Mycobacterium tuberculosis (strain CDC 1551 / Oshkosh)

Class: Protein modification

Member: Polyprenol-phosphate-mannose--protein mannosyltransferase, gene pmt (MT1031), UniProt P9WN04, EC 2.4.1.-
  Location: Cell membrane; Multi-pass membrane protein
  Function: Protein O-mannosyltransferase that catalyzes the transfer of a single mannose residue from a polyprenol phospho-mannosyl lipidic donor to the hydroxyl group of selected serine and threonine residues in acceptor proteins.
  Evidence for the pathway: by similarity
